The Ca2+-activated K+ Channel Auxiliary Subunit Slowpoke-β (Sloβ) Family (TC 8.A.14)

Transporter Classification Database family. Class 8: Accessory Factors Involved in Transport; subclass 8.A: Auxiliary transport proteins. 4 transport systems.

8.A.14.1.1  Sloβ auxiliary subunit; also called KCMNB4, of 210 aas and 2 TMSs, at the N- and C-termini (Behrens et al. 2000). It is 94% identical to the human ortholog and 100% identical to the rat ortholog. It is a regulatory subunit of the calcium activated potassium KCNMA1 (maxiK) channel as it modulates the calcium sensitivity and gating kinetics of KCNMA1 (Brenner et al. 2000). It decreases the gating kinetics and calcium sensitivity of the KCNMA1 channel, but with fast deactivation kinetics. It may also decrease KCNMA1 channel openings at low calcium concentrations but increases channel openings at high calcium concentrations (Ha et al. 2004). beta4 also makes the KCNMA1 channel resistant to 100 nM charybdotoxin (CTX) toxin concentrations (Meera et al. 2000). It's 3-d structure in complex with Slo1 shows it forms a tetramer on the periphery of Slo1 (see TC# 1.A.1.3.10; Tao and MacKinnon 2019).
Example: Sloβ from Mus musculus (Q9JIN6) [Animals]
Protein: Kcnmb4 (Q9JIN6) - Calcium-activated potassium channel subunit beta-4 - Mus musculus (Mouse) - 2 TMS - Membrane / Multi-pass membrane protein
PMIDs: 10804197, 15489334
Pfam: PF03185

8.A.14.1.2  Smooth muscle and brain Ca2+-activated K+ channel β-subunit, Slo-β (β1); confers increased Ca2+ and voltage sensitivity (Tseng-Crank et al., 1996). A steroid interaction site is in transmembrane domain 2 of the potassium (BK) channel accessory β-subunit (Bukiya et al., 2011). A Long-chain omega-3 polyunsaturated fatty acids such as docosahexaenoic acid (DHA), found in oily fish, lower blood pressure by activating vascular BK channels made of Slo1 β1 subunits. Neuronal Slo1 β4 channels were just as well activated by DHA as vascular Slo1 β1 channels, but the stimulatory effect of DHA was much smaller in Slo1 β2, Slo1 LRRC26 (γ1), and Slo1 channels without auxiliary subunits. Residues responsible for this response to DHA were identified (Hoshi et al. 2013). BK beta1 TMS2 is necessary for this subunit to enable ethanol-induced inhibition of myocyte BK channels and cerebral artery constriction at physiological Ca2+ and voltages (Kuntamallappanavar and Dopico 2017). After moderate or heavy drinking, the ethanol concentration in the blood is 30 - 60 mM.
Example: Sloβ1 of Homo sapiens (Q16558) [Animals]
Protein: KCNMB1 (Q16558) - Calcium-activated potassium channel subunit beta-1 - Homo sapiens (Human) - 2 TMS - Membrane / Multi-pass membrane protein
OMIM: 603951, 608622
PMIDs: 8612769, 8764643, 8799178, 12434576, 14702039, 15489334, 10792058, 10489376, 12136044, 15057310
Pfam: PF03185

8.A.14.1.3  Auxillary β-subunit (β2) of voltage-dependent and Ca2+ sensitive K+ channel (MaxiK; 1.A.1.3.2) The increased current reduces excitability (Wallner et al., 1999). 44% identical to TC#8.A.14.1.4). Full=BK channel subunit beta-2; Short=BKbeta2; Short=Hbeta2; AltName: Full=Calcium-activated potassium channel, subfamily M subunit beta-2; AltName: Full=Charybdotoxin receptor subunit beta-2; AltName: Full=Hbeta3; AltName: Full=K(VCA)beta-2; AltName: Full=Maxi K channel subunit beta-2; AltName: Full=Slo-beta-2. Coexpression of KCNMB2 with the human pore-forming alpha subunit of the large conductance voltage and Ca2+-activated K+ channel (hSlo) yields inactivating currents similar to those observed in hippocampal neurons. β2 not only influences hSlo currents but also limits hSlo surface expression levels via an endocytic mechanism (Zarei et al. 2007).
Example: β2 of Homo sapiens (Q9Y691) [Animals]
Protein: KCNMB2 (Q9Y691) - Calcium-activated potassium channel subunit beta-2 - Homo sapiens (Human) - 2 TMS - Membrane / Multi-pass membrane protein
Structures: 1JO6
OMIM: 605214
PMIDs: 10097176, 10692449, 15489334, 10377337, 10792058, 12566540, 12136044, 11517232
Pfam: PF03185, PF09303

8.A.14.1.4  Auxillary β subunit (β3) of voltage-dependent and Ca2+ sensitive K+ channel (MaxiK; 1.A.1.3.2) (Brenner et al., 2000). 44% identical to TC# 8.A.14.1.3.
Example: β3 of Homo sapiens (Q9NPA1) [Animals]
Protein: KCNMB3 (Q9NPA1) - Calcium-activated potassium channel subunit beta-3 - Homo sapiens (Human) - 2 TMS - Membrane / Multi-pass membrane protein
OMIM: 605222
PMIDs: 10585773, 10692449, 10766764, 10792058, 10828459, 10864947, 11382808, 11382809, 14612589, 12740608, 12136044
Pfam: PF03185